Lipoprotein biosynthesis (diacylglyceryl transfer) in Streptococcus pyogenes serotype M2 (strain MGAS10270)

Class: Protein modification

Member: Phosphatidylglycerol--prolipoprotein diacylglyceryl transferase, gene lgt (MGAS10270_Spy0479), UniProt Q1JHX9, EC 2.5.1.145
  L-cysteinyl-[prolipoprotein] + a 1,2-diacyl-sn-glycero-3-phospho-(1'-sn-glycerol) = an S-1,2-diacyl-sn-glyceryl-L-cysteinyl-[prolipoprotein] + sn-glycerol 1-phosphate + H(+) [RHEA:56712]
  Location: Cell membrane; Multi-pass membrane protein
  Evidence for the pathway: by sequence model
